# polyunsaturated dicarboxylic fatty acid 

SwissLipids class SLM:000782286.
Parent class: Dicarboxylates
Formula: C2O4R
SMILES: [O-]C(*C([O-])=O)=O
ChEBI: CHEBI:133492
Lipid structures in the class: 5